Category: Calvaria
Organism: Homo sapiens
Source: UniProt tissue, tissue

Members (4):
1. COL4A3, COL4A4, GPRC6A, MMP13